YNCG0031W (SGD:S000006670)
Organism: Saccharomyces cerevisiae S288C
Type: Gene Ontology causal activity model

Annotated activities:
- YNCG0031W acts in translational elongation [curator inference: PMID 9023104]
- YNCG0031W has triplet codon-amino acid adaptor activity [match to sequence model: PMID 9023104]
Other statements:
- YNCG0031W (located in cytosol) [curator inference: PMID 9023104]